MNXR131987: peptide deformylase

Reaction: Met-Ser-Asn-Glu + formate = N-Formyl-Met-Ser-Asn-Glu + H2O
Not balanced or not checked.
Compounds:
- Met-Ser-Asn-Glu (MNXM168321; sabiorkM:28765)
- formate (MNXM39; chebi:15740), CHO2, charge -1, SMILES [H]C(=O)[O-]
- N-Formyl-Met-Ser-Asn-Glu (MNXM168547; sabiorkM:28766)
- H2O (WATER; mnx:WATER), H2O, charge 0, SMILES [H]O[H]
EC numbers: 3.5.1.88 (peptide deformylase)

The same reaction in each source database:
- SABIO-RK 13371: H2O + N-Formyl-Met-Ser-Asn-Glu = Formate + Met-Ser-Asn-Glu
